Organism: Escherichia coli K-12
EC: 1.2.1.22; 1.2.1.21
Copies in the complex: 4

Function
Involved in oxidoreductase activity. Acts on lactaldehyde as well as other aldehydes.

Reactions catalysed
NAD + Water + (S)-lactaldehyde => NADH + 2 Hydrogen Ion + L-Lactic acid
Glycolaldehyde + NAD + Water => Glycolic acid + NADH + 2 Hydrogen Ion

Enzyme or complex: aldehyde dehydrogenase A, NAD-linked (Lactaldehyde dehydrogenase, aldA, UniProt P25553)